POTEE: innate immunity interactions
Curated in InnateDB. Organism: Homo sapiens.

BMI1 interacts with POTEE (physical association). coimmunoprecipitation, epithelial cell, prostate gland, PMID 24457600; affinity chromatography technology, PMID 24457600
EZH2 interacts with POTEE (physical association). anti bait coimmunoprecipitation, epithelial cell, prostate gland, PMID 24457600; affinity chromatography technology, PMID 24457600